Adjuvants, Immunologic
Homo sapiens, Comparative Toxicogenomics Database, MeSH D000276

Adjuvants, Immunologic results in increased expression of protein:
- CD40, CD58, CD83, CD86, ICAM1 (PMID 11160013)

Adjuvants, Immunologic results in increased secretion of protein modified form:
- CASP1 (PMID 17404311)

Adjuvants, Immunologic results in increased expression of mRNA:
- IL4 (PMID 11160013)

Interactions in context:
- [Adjuvants, Immunologic co-treated with K-12 lipopolysaccharide] results in increased activity of and results in increased cleavage of CASP1 protein (PMID 17404311)
- [Adjuvants, Immunologic co-treated with K-12 lipopolysaccharide] results in increased secretion of CASP1 protein modified form (PMID 17404311)
- Adjuvants, Immunologic results in increased activity of and results in increased cleavage of CASP1 protein (PMID 17404311)
- CASP1 protein affects the reaction [[Adjuvants, Immunologic co-treated with K-12 lipopolysaccharide] results in increased secretion of IL18 protein] (PMID 17404311)
- CD4 protein affects the susceptibility to Adjuvants, Immunologic (PMID 11160013)
- Adjuvants, Immunologic inhibits the reaction [K-12 lipopolysaccharide results in increased secretion of CXCL10 protein] (PMID 17404311)
- [Adjuvants, Immunologic co-treated with K-12 lipopolysaccharide] results in increased secretion of IL18 protein (PMID 17404311)
- [Adjuvants, Immunologic co-treated with K-12 lipopolysaccharide] results in increased secretion of IL1B protein modified form (PMID 17404311)
- IL4 protein affects the susceptibility to Adjuvants, Immunologic (PMID 11160013)
